# Pertussis
KEGG disease H00319
Also called: Whooping cough
Category: Bacterial infectious disease

Pertussis, or whooping cough, caused by the gram-negative bacillus Bordetella pertussis, is a highly contagious, acute respiratory disease of humans. Despite high vaccination rates, this illness has re-emerged worldwide, causing approximately 300 000 deaths each year. Waning immunity after childhood immunization has resulted in a growing pool of susceptible adolescents and adults who are capable of transmitting pertussis to vulnerable unvaccinated or incompletely vaccinated infants. The hallmark symptoms of pertussis are paroxysmal coughing with whooping and post-tussive vomiting. Persistent coughing may last for weeks to months with a gradual decrease in frequency and severity. However, it should be noted that B. pertussis infections, particularly in hosts with partial immunity to the bacterium, may also follow a much milder or subclinical course. Complications that are frequently associated with classical pertussis include pneumonia, otitis media, seizures, encephalopathy, and (brain) hemorrhages.

Pathogens
- Bordetella pertussis
- Bordetella parapertussis

Drugs
- Erythromycin
- Erythromycin ethylsuccinate
- Erythromycin stearate

Disease pathway maps
- Pertussis (hsa05133)

Classification
- Human diseases in ICD-11 classification > 01 Certain infectious or parasitic diseases > Other bacterial diseases > 1C12  Whooping cough
- Genome-based classification of infectious diseases > Bacterial infections > Infections caused by beta proteobacteria
- Infectious diseases by law in Japan [br08406.html]

Cross-references
- ICD-11: 1C12
- MeSH: D014917
- MedlinePlus: 001561

References
- de Gouw D et al. Pertussis: a matter of immune modulation. FEMS Microbiol Rev 35:441-74 (2011) doi:10.1111/j.1574-6976.2010.00257.x
- Mooi FR. Bordetella pertussis and vaccination: the persistence of a genetically monomorphic pathogen. Infect Genet Evol 10:36-49 (2010) doi:10.1016/j.meegid.2009.10.007
- Locht C. Molecular aspects of Bordetella pertussis pathogenesis. Int Microbiol 2:137-44 (1999)
- Heininger U. Update on pertussis in children. Expert Rev Anti Infect Ther 8:163-73 (2010) doi:10.1586/eri.09.124
- Munoz FM. Pertussis in infants, children, and adolescents: diagnosis, treatment, and prevention. Semin Pediatr Infect Dis 17:14-9 (2006) doi:10.1053/j.spid.2005.11.005
